pinoresinol
Mus musculus, Comparative Toxicogenomics Database, MeSH C103298

Interactions in context:
- pinoresinol inhibits the reaction [Lipopolysaccharides results in increased expression of PTGS2 protein] (PMID 21191767)

Effects on cell and tissue processes:
- pinoresinol inhibits the reaction [[Lipopolysaccharides results in increased cyclooxygenase pathway] which results in increased secretion of Dinoprostone], in RAW 264.7 Cells (PMID 21191767)
- pinoresinol inhibits the reaction [[Lipopolysaccharides results in increased nitric oxide production involved in inflammatory response] which results in increased secretion of Nitric Oxide], in RAW 264.7 Cells (PMID 21191767)
- pinoresinol inhibits the reaction [[Lipopolysaccharides results in increased positive regulation of nitric oxide biosynthetic process] which results in increased secretion of Nitric Oxide], in RAW 264.7 Cells (PMID 21191767)
- pinoresinol inhibits the reaction [[Lipopolysaccharides results in increased prostaglandin production involved in inflammatory response] which results in increased secretion of Dinoprostone], in RAW 264.7 Cells (PMID 21191767)
